tyrosine
Type: small molecule
Organism: Homo sapiens
Identifier: CHEBI:18186

Curated causal relations that act on it:
PAH (Phenylalanine-4-hydroxylase) up-regulates the quantity of tyrosine (small molecule) by chemical modification.
  Evidence (NBK536726; Homo sapiens; brain): L-phenylalanine is converted into L-tyrosine in the liver, by the enzyme phenylalanine hydroxylase (PH) in the presence of oxygen, iron, and tetrahydrobiopterin as cofactors

phenylalanine (small molecule) up-regulates the quantity of tyrosine (small molecule) as its precursor.
  Evidence (NBK536726; Homo sapiens; brain): L-phenylalanine is converted into L-tyrosine in the liver, by the enzyme phenylalanine hydroxylase (PH) in the presence of oxygen, iron, and tetrahydrobiopterin as cofactors

DDC (Aromatic-L-amino-acid decarboxylase) down-regulates the quantity of tyrosine (small molecule) by chemical modification.
  Evidence (NBK536726; Homo sapiens; brain): Under specific conditions, dopamine can also be synthesized by a minor pathway, in which L-tyrosine is converted into p-tyramine (mediated by AADC), with subsequent hydroxylation to dopamine by the enzyme CYP2D6 (Cytochrome P450 2D6) which is found in the substantia nigra of human brain

TH (Tyrosine 3-monooxygenase) down-regulates the quantity of tyrosine (small molecule) by chemical modification.
  Evidence (NBK536726; Homo sapiens; brain): Tyrosine produced in the liver is then transported by an active transport mechanism into the dopaminergic neurons within the brain. This is followed by the conversion of L-tyrosine into L-DOPA through hydroxylation at the phenol ring by the enzyme tyrosine hydroxylase (TH).

YARS1 (Tyrosine--tRNA ligase, cytoplasmic) down-regulates the quantity of tyrosine (small molecule) by chemical modification.
  Evidence (PMID 16429158; Homo sapiens): YARS (also known as TyrRS) catalyzes the aminoacylation of tRNATyr with tyrosine by a two-step mechanism. Tyrosine is first activated by ATP to form tyrosyl-adenylate and is then transferred to tRNATyr